Reaction: N-Hydroxy-1-aminonaphthalene <=> 1-Naphthylamine
KEGG reaction R07030

Equation:
N-Hydroxy-1-aminonaphthalene <=> 1-Naphthylamine

Compounds:
- N-Hydroxy-1-aminonaphthalene (C14789, C10H9NO)
- 1-Naphthylamine (C14790, C10H9N)

Substrate-product pairs:
- N-Hydroxy-1-aminonaphthalene / 1-Naphthylamine (RC01760)

Pathways:
- Metabolism of xenobiotics by cytochrome P450 (map00980)

Comment:
- unclear reaction
